Plant Preparations (part 1 of 2)
Rattus norvegicus, Comparative Toxicogenomics Database, MeSH D028321

Plant Preparations results in increased expression of mRNA:
- Alpl, Apaf1, Apcs, Bad, Bax, Bid, Casp1, Casp3, Cav1, Cdkn1a, Cdkn2b, Cyp1b1, Cyp3a23-3a1, Faslg, Fbp1, Gpx8, Il1b, Itgb1, Jun, Mapk14, Mapk8, Mapk9, Mmp2, Myc, Nfe2l2, Parp1, Pck1, Pparg, Prkaa2, Rhoa, Slc22a13, Slc47a1, Src, Tgfb1, Tnf, Tp53, Ugt2a3, Vdac1 (PMID 24973489)
- A1bg, Adipoq, Alb, Apoc2, Aqp7, C6, Ca3, Cdo1, Cidec, Cyp1a1, Fabp4, Fcna, Fetub, Fgf1, Grifin, Hamp, Ifit1, Kng1, Me1, Oxtr, Pla2g2a, Plin1, Prlr, Pzp2, S100b, Scd, Serpina11, Serpina3c (PMID 26945725)
- ABCB1, Abcc3, Ces2, Cyp2c12, Cyp2e1, Fmo5, Gsta3, Nqo1, Slc25a21 (PMID 18047722)
- CXCL8, Il6, Nos2, Ptgs2 (PMID 22079310)
- Cyp2c11 (PMID 26530625)
- Hmox1 (PMID 27697540)

Plant Preparations results in decreased expression of mRNA:
- Akt1, Cat, Cdkl4, Cebpb, Creb1, Cyp1a1, Cyp2b1, Egf, Egfr, Gapdhs, Gck, Gstm4, Hnf4a, Hspa1a, Il6, Keap1, Nfkb1, Prkcb, Prkcz, Sod1, Sqor, Sult2b1, Vegfa (PMID 24973489)
- Actc1, Cldn4, Cyp2e1, Eps8l2, Esr1, Fbxl8, Fbxo31, Fxyd7, Gli1, Grik2, Hs3st3b1, Htr1b, Ihh, Lgi4, Lratd1, Lrp2, Panx1, Rpl30, Rps2, Trim16, Tspy26 (PMID 26945725)
- Abcb9, Abcc8, Atp13a5, Cyp2c11, Inmt, Slc13a5, Slc16a4, Slc22a6, Slc22a8, Slc25a30, SULT1C1 (PMID 18047722)
- Cyp2b2, Cyp3a2 (PMID 26530625)
- Irs1, Nos3 (PMID 23872130)
- Cyp1a2 (PMID 27697540)
- Nos2 (PMID 16777990)

Plant Preparations affects the expression of mRNA:
- Akt3, Dlc1, Ffar2, Msh6, Ppara, Vegfd (PMID 30194994)
- Igf1, Ins1, Ins2, Neurod1, Slc2a2 (PMID 18522411)
- Reg3b (PMID 18041736)

Plant Preparations results in decreased activity of protein:
- Cat, Cryz, Gsr (PMID 24973489)
- Cyp1a1, Cyp2b2, Cyp3a2 (PMID 26530625)
- Cyp1a2, Cyp2e1, Th (PMID 27697540)

Plant Preparations results in decreased expression of protein:
- Cyp1a1, Cyp1a2, Cyp2b1 (PMID 24973489)
- Irs1, Nos3 (PMID 23872130)
- Esr2 (PMID 17398067)

Plant Preparations results in increased activity of protein:
- Cat (PMID 22995158)
- Cyp2c11 (PMID 26530625)
- Nqo1 (PMID 27697540)

Plant Preparations results in increased expression of protein:
- Esr1 (PMID 17398067)
- Nos2 (PMID 23872130)

Plant Preparations results in decreased expression of protein modified form:
- Casp3 (PMID 18283038)

Plant Preparations results in increased expression of protein modified form:
- Gcg (PMID 21907189)

Interactions in context:
- Plant Preparations inhibits the reaction [Cholesterol, Dietary results in increased expression of ACACA mRNA] (PMID 22579924)
- Plant Preparations inhibits the reaction [lead acetate results in decreased activity of ACHE protein] (PMID 30703413)
- [Drugs, Chinese Herbal co-treated with Plant Preparations co-treated with Plant Preparations] inhibits the reaction [Dimethylnitrosamine results in increased expression of ACTA2 mRNA] (PMID 17724770)
- [Drugs, Chinese Herbal co-treated with Plant Preparations co-treated with Plant Preparations] inhibits the reaction [Dimethylnitrosamine results in increased expression of ACTA2 protein] (PMID 17724770)
- [Estradiol co-treated with Plant Preparations] results in decreased expression of ALDOB mRNA (PMID 26945725)
- [Estradiol co-treated with Plant Preparations] results in increased expression of AMTN mRNA (PMID 26945725)
- [Estradiol co-treated with Plant Preparations] results in decreased expression of APOA2 mRNA (PMID 26945725)
- [Estradiol co-treated with Plant Preparations] results in decreased expression of APOH mRNA (PMID 26945725)
- Plant Preparations inhibits the reaction [Estradiol results in increased expression of AQP3 mRNA] (PMID 26945725)
- [Estradiol co-treated with Plant Preparations] results in decreased expression of ARNT2 mRNA (PMID 26945725)
- Plant Preparations inhibits the reaction [Fenitrothion promotes the reaction [Vehicle Emissions results in increased expression of BAX mRNA]] (PMID 32572764)
- Plant Preparations inhibits the reaction [Fenitrothion results in increased expression of BAX mRNA] (PMID 32572764)
- Plant Preparations inhibits the reaction [Vehicle Emissions promotes the reaction [Fenitrothion results in increased expression of BAX mRNA]] (PMID 32572764)
- Plant Preparations inhibits the reaction [Vehicle Emissions results in increased expression of BAX mRNA] (PMID 32572764)
- Plant Preparations inhibits the reaction [Fenitrothion promotes the reaction [Vehicle Emissions results in decreased expression of BCL2 mRNA]] (PMID 32572764)
- Plant Preparations inhibits the reaction [Fenitrothion results in decreased expression of BCL2 mRNA] (PMID 32572764)
- Plant Preparations inhibits the reaction [Vehicle Emissions promotes the reaction [Fenitrothion results in decreased expression of BCL2 mRNA]] (PMID 32572764)
- Plant Preparations inhibits the reaction [Vehicle Emissions results in decreased expression of BCL2 mRNA] (PMID 32572764)
- Plant Preparations inhibits the reaction [1-Methyl-4-phenylpyridinium results in increased activity of CASP3 protein] (PMID 24875324)
- Plant Preparations inhibits the reaction [Fenitrothion promotes the reaction [[Vehicle Emissions results in increased abundance of Particulate Matter] which results in increased expression of CASP3 mRNA]] (PMID 33393722)
- Plant Preparations inhibits the reaction [Fenitrothion promotes the reaction [Vehicle Emissions results in increased expression of CASP3 mRNA]] (PMID 32572764)
- Plant Preparations inhibits the reaction [Fenitrothion results in increased expression of CASP3 mRNA] (PMID 32572764, 33393722)
- Plant Preparations inhibits the reaction [lead acetate results in increased expression of CASP3 mRNA] (PMID 30703413)
- Plant Preparations inhibits the reaction [lead acetate results in increased expression of CASP3 protein] (PMID 30703413)
- Plant Preparations inhibits the reaction [Vehicle Emissions promotes the reaction [Fenitrothion results in increased expression of CASP3 mRNA]] (PMID 32572764)
- Plant Preparations inhibits the reaction [[Vehicle Emissions results in increased abundance of Particulate Matter] promotes the reaction [Fenitrothion results in increased expression of CASP3 mRNA]] (PMID 33393722)
- Plant Preparations inhibits the reaction [[Vehicle Emissions results in increased abundance of Particulate Matter] which results in increased expression of CASP3 mRNA] (PMID 33393722)
- Plant Preparations inhibits the reaction [Vehicle Emissions results in increased expression of CASP3 mRNA] (PMID 32572764)
- Plant Preparations inhibits the reaction [1-Methyl-4-phenylpyridinium results in increased activity of CASP9 protein] (PMID 24875324)
- Plant Preparations inhibits the reaction [Fenitrothion promotes the reaction [[Vehicle Emissions results in increased abundance of Particulate Matter] which results in increased expression of CASP9 mRNA]] (PMID 33393722)
- Plant Preparations inhibits the reaction [Fenitrothion results in increased expression of CASP9 mRNA] (PMID 33393722)
- Plant Preparations inhibits the reaction [[Vehicle Emissions results in increased abundance of Particulate Matter] promotes the reaction [Fenitrothion results in increased expression of CASP9 mRNA]] (PMID 33393722)
- Plant Preparations inhibits the reaction [[Vehicle Emissions results in increased abundance of Particulate Matter] which results in increased expression of CASP9 mRNA] (PMID 33393722)
- [Cadmium co-treated with Plant Preparations] results in increased activity of CAT protein (PMID 22995158)
- Plant Preparations inhibits the reaction [Doxorubicin results in decreased expression of CAT protein] (PMID 19767888)
- Plant Preparations inhibits the reaction [Fenitrothion promotes the reaction [[Vehicle Emissions results in increased abundance of Particulate Matter] which results in decreased activity of CAT protein]] (PMID 33393722)
- Plant Preparations inhibits the reaction [Fenitrothion results in decreased activity of CAT protein] (PMID 32572764, 33393722)
- Plant Preparations inhibits the reaction [lead acetate results in decreased activity of CAT protein] (PMID 30703413)
- Plant Preparations inhibits the reaction [Vehicle Emissions promotes the reaction [Fenitrothion results in decreased activity of CAT protein]] (PMID 32572764)
- Plant Preparations inhibits the reaction [[Vehicle Emissions results in increased abundance of Particulate Matter] promotes the reaction [Fenitrothion results in decreased activity of CAT protein]] (PMID 33393722)
- Plant Preparations inhibits the reaction [[Vehicle Emissions results in increased abundance of Particulate Matter] which results in decreased activity of CAT protein] (PMID 33393722)
- Plant Preparations promotes the reaction [Cadmium results in increased activity of CAT protein] (PMID 22995158)
- Plant Preparations inhibits the reaction [2-amino-1-methyl-6-phenylimidazo(4,5-b)pyridine results in increased expression of CCND1 mRNA] (PMID 23466459)
- Plant Preparations inhibits the reaction [Fenitrothion promotes the reaction [[Vehicle Emissions results in increased abundance of Particulate Matter] which results in increased expression of CDKN1A mRNA]] (PMID 33393722)
- Plant Preparations inhibits the reaction [Fenitrothion results in increased expression of CDKN1A mRNA] (PMID 33393722)
- Plant Preparations inhibits the reaction [[Vehicle Emissions results in increased abundance of Particulate Matter] promotes the reaction [Fenitrothion results in increased expression of CDKN1A mRNA]] (PMID 33393722)
- Plant Preparations inhibits the reaction [[Vehicle Emissions results in increased abundance of Particulate Matter] which results in increased expression of CDKN1A mRNA] (PMID 33393722)
- [Estradiol co-treated with Plant Preparations] results in decreased expression of CHRM3 mRNA (PMID 26945725)
- [Estradiol co-treated with Plant Preparations] results in increased expression of CLCA1 mRNA (PMID 26945725)
- [Estradiol co-treated with Plant Preparations] results in increased expression of CLEC2D mRNA (PMID 26945725)
- [Estradiol co-treated with Plant Preparations] results in decreased expression of CLU mRNA (PMID 26945725)
- Plant Preparations inhibits the reaction [Dimethylnitrosamine results in increased expression of COL1A2 mRNA] (PMID 17724770)
- [Estradiol co-treated with Plant Preparations] results in increased expression of CSN3 mRNA (PMID 26945725)
- Plant Preparations inhibits the reaction [2-amino-1-methyl-6-phenylimidazo(4,5-b)pyridine results in increased expression of CTNNB1 mRNA] (PMID 23466459)
- [Estradiol co-treated with Plant Preparations] results in increased expression of CUZD1 mRNA (PMID 26945725)
- [Estradiol co-treated with Plant Preparations] results in decreased expression of CYB5R2 mRNA (PMID 26945725)
- Plant Preparations inhibits the reaction [Diethylhexyl Phthalate results in decreased expression of CYP11A1 protein] (PMID 34197824)
- Plant Preparations inhibits the reaction [Diethylhexyl Phthalate results in decreased expression of CYP17A1 protein] (PMID 34197824)
- Plant Preparations promotes the reaction [NR1I2 protein binds to CYP1A1 promoter] (PMID 21084653)
- Plant Preparations results in increased expression of and results in increased activity of CYP1A2 protein (PMID 15807986)
- [Estradiol co-treated with Plant Preparations] results in decreased expression of CYP2B3 mRNA (PMID 26945725)
- [Estradiol co-treated with Plant Preparations] results in decreased expression of CYP2E1 mRNA (PMID 26945725)
- Plant Preparations promotes the reaction [Dexamethasone results in increased expression of CYP3A2 mRNA] (PMID 21084653)
- Plant Preparations promotes the reaction [Dexamethasone results in increased expression of CYP3A23-3A1 mRNA] (PMID 21084653)
- [Estradiol co-treated with Plant Preparations] results in increased expression of DMBT1 mRNA (PMID 26945725)
- [Estradiol co-treated with Plant Preparations] results in decreased expression of DMTN mRNA (PMID 26945725)
- [Estradiol co-treated with Plant Preparations] results in increased expression of ECEL1 mRNA (PMID 26945725)
- Plant Preparations inhibits the reaction [Diethylhexyl Phthalate results in decreased expression of EGFR mRNA] (PMID 34197824)
- [Estradiol co-treated with Plant Preparations] results in increased expression of ELFN1 mRNA (PMID 26945725)
- [Estradiol co-treated with Plant Preparations] results in decreased expression of EMID1 mRNA (PMID 26945725)
- [Estradiol co-treated with Plant Preparations] results in decreased expression of ENPP2 mRNA (PMID 26945725)
- [Estradiol co-treated with Plant Preparations] results in increased expression of FAM3B mRNA (PMID 26945725)
- Plant Preparations inhibits the reaction [Cholesterol, Dietary results in increased expression of FASN mRNA] (PMID 22579924)
- [Estradiol co-treated with Plant Preparations] results in increased expression of GALR3 mRNA (PMID 26945725)
- Plant Preparations promotes the reaction [Dietary Fats results in decreased expression of GATA4 protein modified form] (PMID 30240538)
- [Estradiol co-treated with Plant Preparations] results in decreased expression of GFRA2 mRNA (PMID 26945725)
- Plant Preparations results in decreased expression of and results in increased acylation of GHRL protein (PMID 21846463)
- [Estradiol co-treated with Plant Preparations] results in increased expression of GJB2 mRNA (PMID 26945725)
- Estradiol promotes the reaction [Plant Preparations results in decreased expression of GLI1 mRNA] (PMID 26945725)
- [Estradiol co-treated with Plant Preparations] results in increased expression of GP2 mRNA (PMID 26945725)
- Plant Preparations inhibits the reaction [Diethylhexyl Phthalate results in decreased expression of GPX1 mRNA] (PMID 34197824)
- Plant Preparations inhibits the reaction [Diethylhexyl Phthalate results in increased methylation of GPX1 promoter] (PMID 34197824)
- Plant Preparations inhibits the reaction [Pilocarpine results in decreased expression of GRIN1 mRNA] (PMID 18086456)
- [Dietary Fats co-treated with Plant Preparations] results in decreased expression of GSN protein (PMID 30240538)
- Plant Preparations inhibits the reaction [Fenitrothion promotes the reaction [[Vehicle Emissions results in increased abundance of Particulate Matter] which results in increased activity of GSR protein]] (PMID 33393722)
- Plant Preparations inhibits the reaction [Fenitrothion results in increased activity of GSR protein] (PMID 33393722)
- Plant Preparations inhibits the reaction [[Vehicle Emissions results in increased abundance of Particulate Matter] promotes the reaction [Fenitrothion results in increased activity of GSR protein]] (PMID 33393722)
- Plant Preparations inhibits the reaction [[Vehicle Emissions results in increased abundance of Particulate Matter] which results in increased activity of GSR protein] (PMID 33393722)
- [Estradiol co-treated with Plant Preparations] results in decreased expression of GSTM5 mRNA (PMID 26945725)
- [Estradiol co-treated with Plant Preparations] results in decreased expression of GSTM7 mRNA (PMID 26945725)
- [Estradiol co-treated with Plant Preparations] results in decreased expression of GULO mRNA (PMID 26945725)
- [Estradiol co-treated with Plant Preparations] results in decreased expression of HTR1B mRNA (PMID 26945725)
- Plant Preparations inhibits the reaction [Dimethylnitrosamine results in increased expression of ICAM1 mRNA] (PMID 17724770)
- Plant Preparations inhibits the reaction [Diethylhexyl Phthalate results in decreased expression of IGF1 mRNA] (PMID 34197824)
- Plant Preparations inhibits the reaction [Diethylhexyl Phthalate results in increased methylation of IGF1 promoter] (PMID 34197824)
- Estradiol promotes the reaction [Plant Preparations results in decreased expression of IHH mRNA] (PMID 26945725)
- [Estradiol co-treated with Plant Preparations] results in decreased expression of IL17RD mRNA (PMID 26945725)
- [Estradiol co-treated with Plant Preparations] results in decreased expression of INMT mRNA (PMID 26945725)
- Plant Preparations inhibits the reaction [Alloxan results in decreased secretion of INS1 protein] (PMID 21050842)
- Plant Preparations inhibits the reaction [nitrosobenzylmethylamine results in increased expression of JUN mRNA] (PMID 16510608)
- Plant Preparations inhibits the reaction [nitrosobenzylmethylamine results in increased expression of JUN protein] (PMID 16510608)
- [Estradiol co-treated with Plant Preparations] results in increased expression of KAP mRNA (PMID 26945725)
- [Estradiol co-treated with Plant Preparations] results in decreased expression of KCNA2 mRNA (PMID 26945725)
- [Estradiol co-treated with Plant Preparations] results in decreased expression of LAMC3 mRNA (PMID 26945725)
- [Estradiol co-treated with Plant Preparations] results in increased expression of LCN2 mRNA (PMID 26945725)
- Plant Preparations inhibits the reaction [Cholesterol, Dietary results in increased expression of LEP protein] (PMID 22579924)
- [Estradiol co-treated with Plant Preparations] results in increased expression of LIPF mRNA (PMID 26945725)
- Plant Preparations inhibits the reaction [Cholesterol, Dietary results in decreased expression of LPL mRNA] (PMID 22579924)
- [Estradiol co-treated with Plant Preparations] results in increased expression of LPO mRNA (PMID 26945725)
- Estradiol promotes the reaction [Plant Preparations results in decreased expression of LRP2 mRNA] (PMID 26945725)
- [Estradiol co-treated with Plant Preparations] results in decreased expression of LSAMP mRNA (PMID 26945725)
- Plant Preparations inhibits the reaction [9,10-Dimethyl-1,2-benzanthracene promotes the reaction [Estradiol results in increased expression of MKI67 mRNA]] (PMID 26945725)
- Plant Preparations inhibits the reaction [Dimethylnitrosamine results in increased expression of MMP1 mRNA] (PMID 16270385)
- Plant Preparations inhibits the reaction [Dimethylnitrosamine results in decreased activity of MMP2 protein] (PMID 17348192)
- [Estradiol co-treated with Plant Preparations] results in increased expression of MMP7 mRNA (PMID 26945725)
- Plant Preparations inhibits the reaction [Estradiol results in increased expression of MMP7 mRNA] (PMID 26945725)
- Plant Preparations promotes the reaction [Estradiol results in increased expression of MMP7 mRNA] (PMID 26945725)
- [Estradiol co-treated with Plant Preparations] results in decreased expression of MT2A mRNA (PMID 26945725)
- Plant Preparations promotes the reaction [[2-amino-1-methyl-6-phenylimidazo(4,5-b)pyridine co-treated with Dietary Fats] results in increased expression of MYC mRNA] (PMID 18283038)
- [Cadmium co-treated with Plant Preparations] results in increased expression of NFE2L2 mRNA (PMID 22995158)
- Plant Preparations inhibits the reaction [Dimethylnitrosamine results in increased expression of NOS2 mRNA] (PMID 17724770)
- Plant Preparations inhibits the reaction [nitrosobenzylmethylamine results in increased expression of NOS2 mRNA] (PMID 16510608)
- Plant Preparations inhibits the reaction [nitrosobenzylmethylamine results in increased expression of NOS2 protein] (PMID 16510608)
- Resveratrol inhibits the reaction [Plant Preparations results in increased expression of NOS2 mRNA] (PMID 23872130)
- Resveratrol inhibits the reaction [Plant Preparations results in increased expression of NOS2 protein] (PMID 23872130)
- Resveratrol inhibits the reaction [Plant Preparations results in decreased expression of NOS3 mRNA] (PMID 23872130)
- Resveratrol inhibits the reaction [Plant Preparations results in decreased expression of NOS3 protein] (PMID 23872130)
- [Estradiol co-treated with Plant Preparations] results in increased expression of NOXO1 mRNA (PMID 26945725)
- [Estradiol co-treated with Plant Preparations] results in decreased expression of NTN1 mRNA (PMID 26945725)
- [Estradiol co-treated with Plant Preparations] results in increased expression of OLFM4 mRNA (PMID 26945725)
- [Estradiol co-treated with Plant Preparations] results in increased expression of OXT mRNA (PMID 26945725)
- [Estradiol co-treated with Plant Preparations] results in increased expression of PADI1 mRNA (PMID 26945725)
- [Estradiol co-treated with Plant Preparations] results in decreased expression of PAMR1 mRNA (PMID 26945725)
- Plant Preparations inhibits the reaction [1-Methyl-4-phenylpyridinium results in increased cleavage of PARP1 protein] (PMID 24875324)
- Plant Preparations inhibits the reaction [9,10-Dimethyl-1,2-benzanthracene promotes the reaction [Estradiol results in increased expression of PCNA mRNA]] (PMID 26945725)
- [Estradiol co-treated with Plant Preparations] results in increased expression of PLET1 mRNA (PMID 26945725)
- Plant Preparations inhibits the reaction [Cholesterol, Dietary results in decreased expression of PNPLA2 mRNA] (PMID 22579924)
